# KIF20B
Organism: Homo sapiens
Identifier: Q96Q89
Protein name: Kinesin-like protein KIF20B

Regulation collected from pathway and interaction resources:
ATM (Serine-protein kinase ATM) acts on KIF20B [SPIKE; PMID 17525332]
CDK1 (Cyclin-dependent kinase 1) activates KIF20B [HPRD, HPRD-phos, PhosphoPoint, PhosphoSite, SIGNOR, dbPTM, iPTMnet; PMID 11470801]
AR (Androgen receptor) regulates transcription of KIF20B [HTRIdb; PMID 20610535]
hsa-miR-192-5p targets the mRNA of KIF20B [miRTarBase; PMID 19074876]
Phosphorylation at Thr1604 by CDK1 [HPRD, KEA, PhosphoSite; PMID 11470801]
Phosphorylation at Thr1644 by CDK1 [HPRD, KEA, PhosphoSite, SIGNOR, dbPTM; PMID 11470801]
Binding partners, no direction known: PIN1 [HPRD, LMPID, SPIKE; PMID 11470801, 16713569]

Intercellular roles and location: intracellular